Proposed proanthocyanidin biosynthetic pathway in bean seed coats
Consumer traits of common beans: a global and regional perspective on seed coat darkening, cooking time, protein, and mineral content. Julius Mbiu, et al. Front Nutr. 2025;12(NA). PMC12513204, F1

Proposed proanthocyanidin biosynthetic pathway in bean seed coats. Key enzymes: PAL (Phenylalanine ammonia lyase), C4H (Cinnamate-4-hydrolase), 4CL (4-coumarate-CoA ligase), CHS (Chalcone synthase), CHI (Chalcone isomerase), F3H (Flavanone 3-hydroxylase), F3’H (Flavonoid 3′-hydroxylase), DFR (Dihydroflavonol reductase), LAR (Leucoanthocyanidin reductase), ANR (Anthocyanidin reductase), ANS (Anthocyanidin synthase), PA (Proanthocyanidin), MATE(Multidrug and toxic compound extrusion protein), The ovals indicate membrane transporters
